YNCG0029C (SGD:S000006631)
GO-CAM causal activity model. Organism: Saccharomyces cerevisiae S288C.

Annotated activities:
- YNCG0029C acts in translational elongation [PMID 9023104]
- YNCG0029C has triplet codon-amino acid adaptor activity [PMID 9023104]
Other statements:
- YNCG0029C (located in cytosol) [PMID 9023104]